Text mining of the figure suggests these Homo sapiens genes: IL6, EPO, BMP6, TFR2, HFE, HJV

Caption: Regulation of systemic iron metabolismThe amount of available iron (center and right), inflammatory factors (left), the iron required for erythropoiesis (right), and hormones and growth factors control hepcidin expression. Replete iron stores increase the amount of the cytokine BMP6 (bone morphogenetic protein 6), which together with the coreceptor hemojuvelin (HJV) activates the BMP/SMAD signaling pathway. Hepcidin induces the degradation of ferroportin, thus reducing the release of iron from duodenal enterocytes and macrophages of the reticuloendothelial system. In inflammation-related functional iron deficiency, hepcidin expression is increased via the JAK2-STAT3 signaling pathway. As a consequence of iron deficiency anemia, the kidney produces erythropoietin, which increases erythropoiesis. Erythroid progenitor cells continue to produce erythroferron, which inhibits the BMP/SMAD pathway and hepcidin.EPO, erythropoietin; ERFE, erythroferron; FPN, ferroportin; HFE, high Fe (iron); IL6, interleukin 6; JAK, Janus kinase; STAT, signal transducers and activators of transcription; SMAD, small-body-size mothers against decapentaplegic homolog 1; TFR2, transferrin receptor 2; TSAT, transferrin saturation.
Paper: The Evaluation of Iron Deficiency and Iron Overload. Norbert Gattermann, et al. Dtsch Arztebl Int. 2021 Dec;118(49):847-856. PMC8941656, F1
Pathway figure: Evaluation of Iron Deficiency and Iron Overload
